SynGO synapse annotation of Lrfn5
Organism: Mus musculus
Type: Gene Ontology causal activity model
Rationale: Fig.1: "SALM3 and SALM5 expressed in nonneural cells induce presynaptic differentiation in contacting axons" Fig.2: "SALM3 and SALM5 induce excitatory and inhibitory presynaptic protein clustering" Fig.3: "SALM3 and SALM5 induce the uptake of synaptotagmin lumenal domain antibodies in contacting axons of cocultured neurons" Fig.5: "Overexpression of SALM3 and SALM5 in cultured neurons increases the amount of presynaptic contacts" Fig.6: "Overexpression of SALM3 and SALM5 in cultured neurons increases the amount of excitatory and inhibitory presynaptic contacts" Fig.8: "Knockdown of SALM5 decreases the number and function of both excitatory and inhibitory synapses". Experimental description: Dissociated culture is of rat species: "Primary hippocampal cultures were prepared from embryonic day 18 rat hippocampi. " 15/01/2018 Pim - Overexpressed SALM5 is of mouse species: "Full-length human SALM1 (aa 1-788), rat SALM2 (aa 1-766), mouse SALM3 (aa 1-636), mouse SALM4 (aa 1-626), and mouse SALM5 (aa 1-719) were subcloned into pEGFP-N1 vector (Clontech)."

Annotated activities:
1. activity of Lrfn5 [PMID 20410109]
   part of: regulation of presynapse assembly (occurs in GABA-ergic synapse (part of hippocampal formation)) [PMID 20410109]

2. activity of Lrfn5 [PMID 20410109]
   part of: regulation of presynapse assembly (occurs in glutamatergic synapse (part of hippocampal formation)) [PMID 20410109]

Gene products: Lrfn5